Pathway: thiamine diphosphate biosynthesis
Organism: Escherichia coli O157:H7 (strain EC4115 / EHEC)

Class: Cofactor biosynthesis

Member: Phosphomethylpyrimidine synthase, gene thiC (ECH74115_5462), UniProt B5Z090, EC 4.1.99.17
  5-amino-1-(5-phospho-beta-D-ribosyl)imidazole + S-adenosyl-L-methionine = 4-amino-2-methyl-5-(phosphooxymethyl)pyrimidine + CO + 5'-deoxyadenosine + formate + L-methionine + 3 H(+) [RHEA:24840]
  Cofactors: [4Fe-4S] cluster
  Evidence for the pathway: by sequence model
Member: tRNA sulfurtransferase, gene thiI (ECH74115_0507), UniProt B5Z3S9, EC 2.8.1.4
  [ThiI sulfur-carrier protein]-S-sulfanyl-L-cysteine + a uridine in tRNA + 2 reduced [2Fe-2S]-[ferredoxin] + ATP + H(+) = [ThiI sulfur-carrier protein]-L-cysteine + a 4-thiouridine in tRNA + 2 oxidized [2Fe-2S]-[ferredoxin] + AMP + diphosphate [RHEA:24176]
  [ThiS sulfur-carrier protein]-C-terminal Gly-Gly-AMP + S-sulfanyl-L-cysteinyl-[cysteine desulfurase] + AH2 = [ThiS sulfur-carrier protein]-C-terminal-Gly-aminoethanethioate + L-cysteinyl-[cysteine desulfurase] + A + AMP + 2 H(+) [RHEA:43340]
  Location: Cytoplasm
  Function: Catalyzes the ATP-dependent transfer of a sulfur to tRNA to produce 4-thiouridine in position 8 of tRNAs, which functions as a near-UV photosensor. Also catalyzes the transfer of sulfur to the sulfur carrier protein ThiS, forming ThiS-thiocarboxylate. This is a step in the synthesis of thiazole, in the thiamine biosynthesis pathway. The sulfur is donated as persulfide by IscS.
  Evidence for the pathway: by sequence model

Sub-pathway: 4-methyl-5-(2-phosphoethyl)-thiazole from 5-(2-hydroxyethyl)-4-methylthiazole
Step 1 of 1: Hydroxyethylthiazole kinase, gene thiM (ECH74115_3083), UniProt B5YV51, EC 2.7.1.50
  5-(2-hydroxyethyl)-4-methylthiazole + ATP = 4-methyl-5-(2-phosphooxyethyl)-thiazole + ADP + H(+) [RHEA:24212]
  Cofactors: Mg(2+)
  Function: Catalyzes the phosphorylation of the hydroxyl group of 4-methyl-5-beta-hydroxyethylthiazole (THZ).
  Evidence for the pathway: by sequence model

Sub-pathway: thiamine phosphate from 4-amino-2-methyl-5-diphosphomethylpyrimidine and 4-methyl-5-(2-phosphoethyl)-thiazole
Step 1 of 1: Thiamine-phosphate synthase, gene thiE (ECH74115_5461), UniProt B5Z089, EC 2.5.1.3
  2-[(2R,5Z)-2-carboxy-4-methylthiazol-5(2H)-ylidene]ethyl phosphate + 4-amino-2-methyl-5-(diphosphooxymethyl)pyrimidine + 2 H(+) = thiamine phosphate + CO2 + diphosphate [RHEA:47844]
  2-(2-carboxy-4-methylthiazol-5-yl)ethyl phosphate + 4-amino-2-methyl-5-(diphosphooxymethyl)pyrimidine + 2 H(+) = thiamine phosphate + CO2 + diphosphate [RHEA:47848]
  4-methyl-5-(2-phosphooxyethyl)-thiazole + 4-amino-2-methyl-5-(diphosphooxymethyl)pyrimidine + H(+) = thiamine phosphate + diphosphate [RHEA:22328]
  Cofactors: Mg(2+)
  Function: Condenses 4-methyl-5-(beta-hydroxyethyl)thiazole monophosphate (THZ-P) and 2-methyl-4-amino-5-hydroxymethyl pyrimidine pyrophosphate (HMP-PP) to form thiamine monophosphate (TMP).
  Evidence for the pathway: by sequence model

Sub-pathway: thiamine phosphate from thiamine
Step 1 of 1: Thiamine kinase, gene thiK (ECH74115_1486), UniProt B5YVX5, EC 2.7.1.89
  thiamine + ATP => thiamine phosphate + ADP + H(+) [RHEA:12012]
  Evidence for the pathway: by sequence model
